Curated chemical-gene interactions, Comparative Toxicogenomics Database
Organism: Mus musculus

Interactions in context:
- the compound inhibits the reaction [Digitonin results in increased activity of HEXB protein] (PMID 36860548)
- the compound promotes the reaction [[Lipopolysaccharides results in increased susceptibility to Silicon Dioxide] which results in increased activity of HEXB protein] (PMID 36860548)
- the compound promotes the reaction [[Lipopolysaccharides results in increased susceptibility to Silicon Dioxide] which results in increased secretion of IL1B protein] (PMID 36860548)

Effects on cell and tissue processes:
- the compound promotes the reaction [[Lipopolysaccharides results in increased susceptibility to Silicon Dioxide] which results in increased cell death], in Bone Marrow, Macrophages, Cells, Cultured (PMID 36860548)
- the compound inhibits the reaction [[3-beta-(2-(diethylamino)ethoxy)androst-5-en-17-one results in decreased cholesterol efflux] which results in increased abundance of Cholesterol], in Bone Marrow, Macrophages, Cells, Cultured, Lysosomes (PMID 36860548)

Compound: 1,2-dioleoyl-sn-glycero-3-phosphoglycerol (MeSH C051388)
